Exploring the Structures and Functions of Macromolecular SLX4-Nuclease Complexes in Genome Stability
Exploring the Structures and Functions of Macromolecular SLX4-Nuclease Complexes in Genome Stability. Brandon J. Payliss, et al. Front Genet. 2021;12:784167. PMC8599992, F9

SLX4IP is a critical regulator of the alternative lengthening of telomeres (ALT) pathway. (A) The 3′ G-rich tail undergoes intertelomeric strand invasion, generating a branched DNA structure called a displacement-loop (D-loop). Strand invasion promotes break-induced telomere synthesis using one of several different polymerases, shown here as Pol. Telomere extension is regulated by the opposing actions of structure-selective endonucleases and a helicase-topoisomerase complex. In the resolution pathway (left), the D-loop is cleaved/resolved by the endonucleases bound to SLX4, resulting a telomere exchange event (crossover) in the absence of telomere extension. In the dissolution pathway (right), a protein complex containing the BLM helicase, TOPIIIα topoisomerase, and RMI1/2 proteins promotes branch migration and long tract telomere synthesis, followed by D-loop dissolution into non-crossover products. Recent work shows that SLX4IP functions in both pathways through its interactions with SLX4, XPF and BLM. Circles indicate 5′-termini. (B) Current model depicting SLX4IP as a protein that balances the two molecular pathways that regulate telomere length in ALT cells: resolution of recombining telomeres by SLX4 and its associated endonucleases and dissolution of recombining telomeres by the BTR complex. The presence of SLX4IP is essential for telomere length maintenance in ALT cells, as well as cell proliferation and survival. More work is needed to determine the mechanism(s) by which SLX4IP achieves this balance.

Text mining of the figure suggests these Homo sapiens genes: ERCC1, SLX4, SLX4IP, MUS81, EME1, BLM, RMI1
Text mining of the figure suggests these Mus musculus genes: Ercc1, Slx4, Slx4ip, Mus81, Eme1, Blm, Rmi1
